C5a-C7a:C8y+*-*+O7a:C8y+O5a-C8y+O6a; C8y-C8y:C5a+*-*+O7a:C8x+C8x-C8x+C8x
KEGG reaction class RC02648 (atom-type changes at the reaction centre, the different atoms and the matched atoms)

Substrate-product pairs:
* 4,4'-Dihydroxybenzophenone / 4-Hydroxyphenyl-4-hydroxybenzoate

Reactions:
* 4,4'-Dihydroxybenzophenone <=> 4-Hydroxyphenyl-4-hydroxybenzoate (R09104)

Pathways:
* Bisphenol degradation (rn00363)
* Microbial metabolism in diverse environments (rn01120)
